SNR62 (SGD:S000006453)
Organism: Saccharomyces cerevisiae S288C
Type: Gene Ontology causal activity model

Annotated activities:
- SNR62 acts in rRNA methylation [PMID 10024243]
- SNR62 has rRNA 2'-O-ribose methylation guide activity [PMID 10024243]
Other statements:
- SNR62 (located in nucleolus) [PMID 10024243]
- SNR62 (part of box C/D methylation guide snoRNP complex) [PMID 10024243]